Cdk6 (MGI:MGI:1277162)
GO-CAM causal activity model. Organism: Mus musculus.

Annotated activities:
- Cdk6 has kinase activity [direct assay: PMID 21508411]
- Cdk6 acts causally upstream of or within hematopoietic stem cell differentiation [mutant phenotype: PMID 21508411]
- Cdk6 acts causally upstream of or within Notch signaling pathway [direct assay: PMID 21508411]
- Cdk6 acts causally upstream of or within positive regulation of gene expression [direct assay: PMID 21508411]
- Cdk6 acts causally upstream of or within T cell differentiation in thymus [mutant phenotype: PMID 21508411]
- Cdk6 acts causally upstream of or within cell quiescence [mutant phenotype: PMID 25342715]
- Cdk6 acts causally upstream of or within hematopoietic progenitor cell differentiation [mutant phenotype: PMID 21508411]
- Cdk6 acts causally upstream of or within negative regulation of transcription by RNA polymerase II [mutant phenotype: PMID 25342715]
- Cdk6 acts causally upstream of or within response to 5-fluorouracil [mutant phenotype: PMID 25342715]
- Cdk6 acts causally upstream of or within regulation of hematopoietic stem cell differentiation [mutant phenotype: PMID 25342715]
- Cdk6 has protein binding; input Fbxo7 [physical interaction: PMID 21652635]
- Cdk6 has protein binding [physical interaction: PMID 7651726]
- Cdk6 has protein binding; input Ccnd2 [physical interaction: PMID 21652635]
- Cdk6 has protein binding; input Dedd [physical interaction: PMID 21135503]
Other statements:
- Cdk6 (part of cyclin D2-CDK6 complex) [direct assay: PMID 7739547]